IL4I1 (Homo sapiens): relations recorded in KEGG
The pairs below are inferred automatically from reactions and complexes. Any citations are for those, not for the pair itself.

IL4I1 catalyses a step that follows the step catalysed by DDO; GGH; GMPR; GMPR2; KYAT3; NIT2; OPLAH; SUOX.
IL4I1 catalyses a step that precedes the step catalysed by BBOX1; GLDC; GPX6 [PMID 3619451, 3693360, 9639555, 17356132, 18936159, 19219623]; IARS1; IARS2; L2HGDH; PLOD1; PLOD2; PLOD3; TMLHE.